Simplified scheme of innate immune recognition mediated by PRRs
Innate Immune Recognition: Implications for the Interaction of Francisella tularensis with the Host Immune System. Zuzana Krocova, et al. Front Cell Infect Microbiol. 2017;7:446. PMC5650615, F1

Simplified scheme of innate immune recognition mediated by PRRs. TLR2/TLR1, TLR2/TLR6 heterodimers, and TLR2 homodimer are controlled mainly by the MyD88-dependent signaling pathway and/or the TRIF-dependent signaling pathway using sorting adaptors TIRAP/Mal and TRAM. MyD88 recruits IRAK4, IRAK1, IRAK2 and TRAF6 and induces inflammatory responses by activating NF-κB, MAPK, and IRF5. TRIF recruits TRAF6 and TRAF3, which leads to activation of MAPK and NF-κB. The signals from cell surface PRRs control the ultimate fate of the cell and production of intercellular signals inducing inflammatory response to infection. A different set of PRRs and amplification mechanisms operate in detecting bacteria inside the cytosol. Bacterial small nucleic acids secreted into the cytosol and bacterial mRNA are recognized by RNA-sensing RIG-1 or DNA-sensing Aim2 and NLRP3. Such structural components of bacteria as, for example, flagellin or peptidoglycan are recognized by NLRC4 and NOD1/2 receptors, respectively. Recognition of intracytosolic bacterial nucleic acids activates inflammasome(s) through the adaptor molecule ASC, which leads, in turn, to activation of caspase 1 and production of IL-1 beta (IL-1β) and IL18.

Candidate Homo sapiens genes, from OCR of the figure and alias matching: IRAK1, TRAF6, NLRP3, NLRC4, AIM2, NOD1, NOD2, IRF5, TRAF3, IRF3, TIRAP, MAL, TLR4, IL1B
